# Transcriptional regulatory protein GlrR (glrR, b2554, UniProt P0AFU4)

Organism: Escherichia coli K-12 MG1655
General function: transcription, DNA-templated
Specific function: Member of the two-component regulatory system GlrR/GlrK that up-regulates transcription of the glmY sRNA when cells enter the stationary growth phase. Regulates glmY transcription by binding to three conserved sites in the purL-glmY intergenic region.

## Gene Ontology
Function: ATP binding; cytoplasm; phosphorelay response regulator activity; phosphorelay signal transduction system; regulation of transcription, DNA-templated; sequence-specific DNA binding; sequence-specific DNA binding transcription factor activity; transcription regulatory region DNA binding; transcription, DNA-templated